Pathway figure: mTOR pathway mediates endoplasmic reticulum stress-induced CD4+ T cell apoptosis in septic mice
Paper: mTOR pathway mediates endoplasmic reticulum stress-induced CD4+ T cell apoptosis in septic mice. Guangxu Bai, et al. Apoptosis. 2022;27(9-10):740-750. PMC9482898, F8

Caption: mTOR mediated ERS-induced CD4+ T cell apoptosis in septic mice by negatively regulating the Akt–IRE1–JNK–caspase 3 signaling cascade
